Candidate Homo sapiens genes, from OCR of the figure and alias matching: TSG101, SET, STAT3, PCNA, MDM2, CABLES1

Caption: Network of protein interactions involving p21 in diverse cellular processes. Protein interaction network of p21. The dotted line describes reported protein interactions, whether that interaction was direct or indirect. WISp39: WISP3 (WNT1 Inducible Signaling Pathway Protein 3), TSG101: TSG101 (Tumor Susceptibility Gene 101), TOK1: TOK1 (K+ Transporter TOK1), SET: SET (SET Nuclear Proto-Oncogene), STAT3: STAT3 (Signal Transducer and Activator of Transcription 3), SAPK: MAPK8 (Mitogen-Activated Protein Kinase 8), Procaspase3: CASP3 (Caspase 3), MDM2: MDM2 (MDM2 Proto-Oncogene), GADD45: GADD45A (Growth Arrest and DNA Damage-Inducible Alpha), Cables1: CABLES1 (Cdk5 and Abl Enzyme Substrate 1), E2F-1: E2F1 (E2F Transcription Factor 1), c-Myc: MYC (MYC Proto-Oncogene), CK2: CSNK2A1 (Casein Kinase 2 Alpha 1), CARB: N/A (context needed), Calmodulin: CALM1, CALM2, CALM3 (Calmodulin 1, 2, 3), 20S proteasome: PSMB5 (Proteasome Subunit Beta 5), ASK1: MAP3K5 (Mitogen-Activated Protein Kinase Kinase 5), PCNA: PCNA (Proliferating Cell Nuclear Antigen)
Paper: The Emerging Role of p21 in Diabetes and Related Metabolic Disorders. Omar Elmitwalli, et al. Int J Mol Sci. 2024 Dec;25(23). PMC11641910, F1
Pathway figure: Network of protein interactions involving p21 in diverse cellular processes
